Automatic matches of the figure's words to Homo sapiens gene names (unchecked): PC, PDGFB, PDGFRB

Caption: Multiple pathways involved in tumorigenesis by VEGF-null tumor cells. VEGF-null tumor cells secrete PDGF AA (and perhaps CC) to recruit host stromal fibroblasts through PDGFR α signaling pathway. The recruited host stromal fibroblasts in turn provide VEGF to simulate endothelial cell (EC) and to initiate angiogenesis. The stability of tumor vessels is dependent on the interaction between pericytes (PC) and endothelial cells (EC) via the PDGFR β signaling pathway.
Paper: VEGF-null cells require PDGFR α signaling-mediated stromal fibroblast recruitment for tumorigenesis. Jianying Dong, et al. EMBO J. 2004 Jul 21;23(14):2800-2810. PMC514949, F9
Pathway figure: Multiple pathways involved in tumorigenesis by VEGF-null tumor cells
